One subsystem of iSF_1195, a genome-scale metabolic model of Shigella flexneri 2a str. 301: 132 reactions and 49 genes.

1. 3-oxoacyl-[acyl-carrier-protein] reductase (n-C4:0), EC 1.1.1.100
   Acetoacetyl-ACP + H+ + NADPH <-> (3R)-3-Hydroxyacyl-[acyl-carrier protein] + NADP+  (cytosol)
   Genes: fabG

2. 3-hydroxyacyl-[acyl-carrier-protein] dehydratase (n-C4:0), EC 4.2.1.58
   (3R)-3-Hydroxyacyl-[acyl-carrier protein] -> But-2-enoyl-[acyl-carrier protein] + H2O  (cytosol)
   Genes: fabA or fabZ

3. Enoyl-[acyl-carrier-protein] reductase (NADH) (n-C4:0), EC 2.3.1.-
   But-2-enoyl-[acyl-carrier protein] + H+ + NADH -> Butyryl-ACP (n-C4:0ACP) + NAD+  (cytosol)
   Genes: fabI

4. 3-oxoacyl-[acyl-carrier-protein] synthase (n-C6:0), EC 2.3.1.86
   Butyryl-ACP (n-C4:0ACP) + H+ + Malonyl-[acyl-carrier protein] -> 3-Oxohexanoyl-[acyl-carrier protein] + Acyl carrier protein + CO2  (cytosol)
   Genes: fabF or fabB

5. 3-oxoacyl-[acyl-carrier-protein] reductase (n-C6:0), EC 2.3.1.86, 2.3.1.-, 2.3.1.85, 1.1.1.100
   3-Oxohexanoyl-[acyl-carrier protein] + H+ + NADPH <-> (R)-3-Hydroxyhexanoyl-[acyl-carrier protein] + NADP+  (cytosol)
   Genes: fabG

6. 3-hydroxyacyl-[acyl-carrier-protein] dehydratase (n-C6:0), EC 2.3.1.85, 4.2.1.58, 2.3.1.86, 4.2.1.59, 2.3.1.-
   (R)-3-Hydroxyhexanoyl-[acyl-carrier protein] -> H2O + Trans-Hex-2-enoyl-[acyl-carrier protein]  (cytosol)
   Genes: fabA or fabZ

7. Enoyl-[acyl-carrier-protein] reductase (NADH) (n-C6:0), EC 2.3.1.-
   H+ + NADH + Trans-Hex-2-enoyl-[acyl-carrier protein] -> Hexanoyl-ACP (n-C6:0ACP) + NAD+  (cytosol)
   Genes: fabI

8. 3-oxoacyl-[acyl-carrier-protein] synthase (n-C8:0), EC 2.3.1.86
   H+ + Hexanoyl-ACP (n-C6:0ACP) + Malonyl-[acyl-carrier protein] -> 3-Oxooctanoyl-[acyl-carrier protein] + Acyl carrier protein + CO2  (cytosol)
   Genes: fabB or fabF

9. 3-oxoacyl-[acyl-carrier-protein] reductase (n-C8:0), EC 2.3.1.86, 2.3.1.-, 2.3.1.85, 1.1.1.100
   3-Oxooctanoyl-[acyl-carrier protein] + H+ + NADPH <-> (R)-3-Hydroxyoctanoyl-[acyl-carrier protein] + NADP+  (cytosol)
   Genes: fabG

10. 3-hydroxyacyl-[acyl-carrier-protein] dehydratase (n-C8:0), EC 2.3.1.85, 4.2.1.58, 2.3.1.86, 4.2.1.61, 4.2.1.59, 2.3.1.-
   (R)-3-Hydroxyoctanoyl-[acyl-carrier protein] -> H2O + Trans-Oct-2-enoyl-[acyl-carrier protein]  (cytosol)
   Genes: fabA or fabZ

11. Enoyl-[acyl-carrier-protein] reductase (NADH) (n-C8:0), EC 2.3.1.-
   H+ + NADH + Trans-Oct-2-enoyl-[acyl-carrier protein] -> NAD+ + Octanoyl-ACP (n-C8:0ACP)  (cytosol)
   Genes: fabI

12. 3-oxoacyl-[acyl-carrier-protein] synthase (n-C10:0), EC 2.3.1.86
   H+ + Malonyl-[acyl-carrier protein] + Octanoyl-ACP (n-C8:0ACP) -> 3-Oxodecanoyl-[acyl-carrier protein] + Acyl carrier protein + CO2  (cytosol)
   Genes: fabB or fabF

13. 3-oxoacyl-[acyl-carrier-protein] reductase (n-C10:0), EC 2.3.1.86, 2.3.1.-, 2.3.1.85, 1.1.1.100
   3-Oxodecanoyl-[acyl-carrier protein] + H+ + NADPH <-> (R)-3-Hydroxydecanoyl-[acyl-carrier protein] + NADP+  (cytosol)
   Genes: fabG

14. 3-hydroxyacyl-[acyl-carrier-protein] dehydratase (n-C10:0), EC 2.3.1.85, 4.2.1.58, 4.2.1.60, 2.3.1.86, 4.2.1.61, 4.2.1.59, 2.3.1.-
   (R)-3-Hydroxydecanoyl-[acyl-carrier protein] -> H2O + Trans-Dec-2-enoyl-[acyl-carrier protein]  (cytosol)
   Genes: fabA or fabZ

15. Enoyl-[acyl-carrier-protein] reductase (NADH) (n-C10:0), EC 2.3.1.-
   H+ + NADH + Trans-Dec-2-enoyl-[acyl-carrier protein] -> Decanoyl-ACP (n-C10:0ACP) + NAD+  (cytosol)
   Genes: fabI

16. 3-oxoacyl-[acyl-carrier-protein] synthase (n-C12:0), EC 2.3.1.86
   Decanoyl-ACP (n-C10:0ACP) + H+ + Malonyl-[acyl-carrier protein] -> 3-Oxododecanoyl-[acyl-carrier protein] + Acyl carrier protein + CO2  (cytosol)
   Genes: fabF or fabB

17. 3-oxoacyl-[acyl-carrier-protein] reductase (n-C12:0), EC 2.3.1.86, 2.3.1.-, 2.3.1.85, 1.1.1.100
   3-Oxododecanoyl-[acyl-carrier protein] + H+ + NADPH <-> (R)-3-Hydroxydodecanoyl-[acyl-carrier protein] + NADP+  (cytosol)
   Genes: fabG

18. 3-hydroxyacyl-[acyl-carrier-protein] dehydratase (n-C12:0), EC 2.3.1.85, 4.2.1.58, 4.2.1.60, 2.3.1.86, 4.2.1.61, 4.2.1.59, 2.3.1.-
   (R)-3-Hydroxydodecanoyl-[acyl-carrier protein] -> H2O + Trans-Dodec-2-enoyl-[acyl-carrier protein]  (cytosol)
   Genes: fabZ or fabA

19. Enoyl-[acyl-carrier-protein] reductase (NADH) (n-C12:0), EC 2.3.1.-
   H+ + NADH + Trans-Dodec-2-enoyl-[acyl-carrier protein] -> Dodecanoyl-ACP (n-C12:0ACP) + NAD+  (cytosol)
   Genes: fabI

20. 3-oxoacyl-[acyl-carrier-protein] synthase (n-C14:0), EC 2.3.1.86
   Dodecanoyl-ACP (n-C12:0ACP) + H+ + Malonyl-[acyl-carrier protein] -> 3-Oxotetradecanoyl-[acyl-carrier protein] + Acyl carrier protein + CO2  (cytosol)
   Genes: fabB or fabF

21. 3-oxoacyl-[acyl-carrier-protein] reductase (n-C14:0), EC 2.3.1.86, 2.3.1.-, 2.3.1.85, 1.1.1.100
   3-Oxotetradecanoyl-[acyl-carrier protein] + H+ + NADPH <-> (R)-3-Hydroxytetradecanoyl-[acyl-carrier protein] + NADP+  (cytosol)
   Genes: fabG

22. 3-hydroxyacyl-[acyl-carrier-protein] dehydratase (n-C14:0), EC 2.3.1.85, 2.3.1.86, 4.2.1.61, 4.2.1.59, 2.3.1.-
   (R)-3-Hydroxytetradecanoyl-[acyl-carrier protein] -> H2O + Trans-Tetradec-2-enoyl-[acyl-carrier protein]  (cytosol)
   Genes: fabA or fabZ

23. Enoyl-[acyl-carrier-protein] reductase (NADH) (n-C14:0), EC 2.3.1.-
   H+ + NADH + Trans-Tetradec-2-enoyl-[acyl-carrier protein] -> Myristoyl-ACP (n-C14:0ACP) + NAD+  (cytosol)
   Genes: fabI

24. 3-oxoacyl-[acyl-carrier-protein] synthase (n-C16:0), EC 2.3.1.86
   H+ + Malonyl-[acyl-carrier protein] + Myristoyl-ACP (n-C14:0ACP) -> 3-Oxohexadecanoyl-[acyl-carrier protein] + Acyl carrier protein + CO2  (cytosol)
   Genes: fabB or fabF

25. 3-oxoacyl-[acyl-carrier-protein] reductase (n-C16:0), EC 2.3.1.86, 2.3.1.-, 2.3.1.85, 1.1.1.100
   3-Oxohexadecanoyl-[acyl-carrier protein] + H+ + NADPH <-> R-3-hydroxypalmitoyl-[acyl-carrier protein] + NADP+  (cytosol)
   Genes: fabG

26. 3-hydroxyacyl-[acyl-carrier-protein] dehydratase (n-C16:0), EC 2.3.1.85, 2.3.1.86, 4.2.1.61, 4.2.1.59, 2.3.1.-
   R-3-hydroxypalmitoyl-[acyl-carrier protein] -> H2O + Trans-Hexadec-2-enoyl-[acyl-carrier protein]  (cytosol)
   Genes: fabA or fabZ

27. Enoyl-[acyl-carrier-protein] reductase (NADH) (n-C16:0), EC 1.3.1.9
   H+ + NADH + Trans-Hexadec-2-enoyl-[acyl-carrier protein] -> NAD+ + Palmitoyl-ACP (n-C16:0ACP)  (cytosol)
   Genes: fabI

28. 3-oxoacyl-[acyl-carrier-protein] synthase (n-C18:0), EC 2.3.1.41
   H+ + Malonyl-[acyl-carrier protein] + Palmitoyl-ACP (n-C16:0ACP) -> 3-Oxooctadecanoyl-[acyl-carrier protein] + Acyl carrier protein + CO2  (cytosol)
   Genes: fabF or fabB

29. 3-oxoacyl-[acyl-carrier-protein] reductase (n-C18:0), EC 1.1.1.100
   3-Oxooctadecanoyl-[acyl-carrier protein] + H+ + NADPH <-> (R)-3-Hydroxyoctadecanoyl-[acyl-carrier protein] + NADP+  (cytosol)
   Genes: fabG

30. 3-hydroxyacyl-[acyl-carrier-protein] dehydratase (n-C18:0), EC 4.2.1.61, 4.2.1.-, 2.3.1.-
   (R)-3-Hydroxyoctadecanoyl-[acyl-carrier protein] -> H2O + Trans-octadec-2-enoyl-[acyl-carrier protein]  (cytosol)
   Genes: fabA or fabZ

31. Enoyl-[acyl-carrier-protein] reductase (NADH) (n-C18:0), EC 1.3.1.9
   H+ + NADH + Trans-octadec-2-enoyl-[acyl-carrier protein] -> NAD+ + Octadecanoyl-ACP (n-C18:0ACP)  (cytosol)
   Genes: fabI

32. Enoyl-[acyl-carrier-protein] reductase (NADPH) (n-C18:0), EC 1.3.1.10
   H+ + NADPH + Trans-octadec-2-enoyl-[acyl-carrier protein] -> NADP+ + Octadecanoyl-ACP (n-C18:0ACP)  (cytosol)
   Genes: fabI

33. Acyl-[acyl-carrier-protein] synthetase (n-C14:0), EC 6.2.1.20
   Acyl carrier protein + ATP + Tetradecanoate (n-C14:0) -> AMP + Myristoyl-ACP (n-C14:0ACP) + Diphosphate  (cytosol)
   Genes: aas and acpP

34. Fatty-acyl-ACP hydrolase, EC 3.1.2.14
   H2O + Myristoyl-ACP (n-C14:0ACP) -> Acyl carrier protein + H+ + Tetradecanoate (n-C14:0)  (cytosol)
   Genes: acpH

35. Acyl-[acyl-carrier-protein] synthetase  (n-C14:1), EC 6.2.1.20
   Acyl carrier protein + ATP + Tetradecenoate (n-C14:1) -> AMP + Diphosphate + Cis-tetradec-7-enoyl-[acyl-carrier protein] (n-C14:1)  (cytosol)
   Genes: aas and acpP

36. 3-oxoacyl-[acyl-carrier-protein] synthase (n-C16:1), EC 2.3.1.41
   H+ + Malonyl-[acyl-carrier protein] + Cis-tetradec-7-enoyl-[acyl-carrier protein] (n-C14:1) -> 3-oxo-cis-palm-9-eoyl-[acyl-carrier protein] + Acyl carrier protein + CO2  (cytosol)
   Genes: fabB

37. 3-oxoacyl-[acyl-carrier-protein] reductase (n-C16:1), EC 1.1.1.100
   3-oxo-cis-palm-9-eoyl-[acyl-carrier protein] + H+ + NADPH -> (R)-3-hydroxy-cis-palm-9-eoyl-[acyl-carrier protein] + NADP+  (cytosol)
   Genes: fabG

38. 3-hydroxyacyl-[acyl-carrier-protein] dehydratase (n-C16:1), EC 4.2.1.61
   (R)-3-hydroxy-cis-palm-9-eoyl-[acyl-carrier protein] -> H2O + Trans-3-cis-9-palmitoleoyl-[acyl-carrier protein]  (cytosol)
   Genes: fabZ or fabA

39. Enoyl-[acyl-carrier-protein] reductase (NADH) (n-C16:1), EC 1.3.1.9
   H+ + NADH + Trans-3-cis-9-palmitoleoyl-[acyl-carrier protein] -> Cis-hexadec-9-enoyl-[acyl-carrier protein] (n-C16:1) + NAD+  (cytosol)
   Genes: fabI

40. 3-oxoacyl-[acyl-carrier-protein] synthase (n-C18:1), EC 2.3.1.179
   H+ + Cis-hexadec-9-enoyl-[acyl-carrier protein] (n-C16:1) + Malonyl-[acyl-carrier protein] -> 3-oxo-cis-vacc-11-enoyl-[acyl-carrier protein] + Acyl carrier protein + CO2  (cytosol)
   Genes: fabF

41. 3-oxoacyl-[acyl-carrier-protein] reductase (n-C18:1), EC 1.1.1.100
   3-oxo-cis-vacc-11-enoyl-[acyl-carrier protein] + H+ + NADPH -> (R)-3-hydroxy-cis-vacc-11-enoyl-[acyl-carrier protein] + NADP+  (cytosol)
   Genes: fabG

42. 3-hydroxyacyl-[acyl-carrier-protein] dehydratase (n-C18:1), EC 4.2.1.61
   (R)-3-hydroxy-cis-vacc-11-enoyl-[acyl-carrier protein] -> H2O + Trans-3-cis-11-vacceoyl-[acyl-carrier protein]  (cytosol)
   Genes: fabA or fabZ

43. Enoyl-[acyl-carrier-protein] reductase (NADH) (n-C18:1), EC 1.3.1.9
   H+ + NADH + Trans-3-cis-11-vacceoyl-[acyl-carrier protein] -> NAD+ + Cis-octadec-11-enoyl-[acyl-carrier protein] (n-C18:1)  (cytosol)
   Genes: fabI

44. Enoyl-[acyl-carrier-protein] reductase (NADPH) (n-C18:1), EC 1.3.1.10
   H+ + NADPH + Trans-3-cis-11-vacceoyl-[acyl-carrier protein] -> NADP+ + Cis-octadec-11-enoyl-[acyl-carrier protein] (n-C18:1)  (cytosol)
   Genes: fabI

45. Acyl-[acyl-carrier-protein] synthetase  (n-C16:0), EC 6.2.1.20
   Acyl carrier protein + ATP + Hexadecanoate (n-C16:0) -> AMP + Palmitoyl-ACP (n-C16:0ACP) + Diphosphate  (cytosol)
   Genes: aas and acpP

46. Fatty-acyl-ACP hydrolase, EC 3.1.2.14
   H2O + Palmitoyl-ACP (n-C16:0ACP) -> Acyl carrier protein + H+ + Hexadecanoate (n-C16:0)  (cytosol)
   Genes: acpH

47. Acyl-[acyl-carrier-protein] synthetase  (n-C16:1)
   Acyl carrier protein + ATP + Hexadecenoate (n-C16:1) -> AMP + Cis-hexadec-9-enoyl-[acyl-carrier protein] (n-C16:1) + Diphosphate  (cytosol)
   Genes: aas and acpP

48. Fatty-acyl-ACP hydrolase, EC 3.1.2.14
   H2O + Cis-hexadec-9-enoyl-[acyl-carrier protein] (n-C16:1) -> Acyl carrier protein + H+ + Hexadecenoate (n-C16:1)  (cytosol)
   Genes: acpH

49. Acyl-[acyl-carrier-protein] synthetase  (n-C18:1)
   Acyl carrier protein + ATP + Octadecenoate (n-C18:1) -> AMP + Cis-octadec-11-enoyl-[acyl-carrier protein] (n-C18:1) + Diphosphate  (cytosol)
   Genes: aas and acpP

50. Acyl-[acyl-carrier-protein] synthetase  (n-C18:0), EC 6.2.1.20
   Acyl carrier protein + ATP + Octadecanoate (n-C18:0) -> AMP + Octadecanoyl-ACP (n-C18:0ACP) + Diphosphate  (cytosol)
   Genes: aas and acpP

51. Acyl-[acyl-carrier-protein] synthetase  (n-C12:0), EC 6.2.1.
   Acyl carrier protein + ATP + Dodecanoate (n-C12:0) -> AMP + Dodecanoyl-ACP (n-C12:0ACP) + Diphosphate  (cytosol)
   Genes: aas and acpP

52. Fatty-acyl-ACP hydrolase, EC 3.1.2.21
   Dodecanoyl-ACP (n-C12:0ACP) + H2O -> Acyl carrier protein + Dodecanoate (n-C12:0) + H+  (cytosol)
   Genes: acpH

53. Acyl-[acyl-carrier-protein] synthetase  (n-C10:0), EC 6.2.1.20
   Acyl carrier protein + ATP + Decanoate (n-C10:0) -> AMP + Decanoyl-ACP (n-C10:0ACP) + Diphosphate  (cytosol)
   Genes: aas and acpP

54. Fatty-acyl-ACP hydrolase, EC 3.1.2.21
   Decanoyl-ACP (n-C10:0ACP) + H2O -> Acyl carrier protein + Decanoate (n-C10:0) + H+  (cytosol)
   Genes: acpH

55. Acyl-[acyl-carrier-protein] synthetase  (n-C8:0), EC 6.2.1.
   Acyl carrier protein + ATP + Octanoate (n-C8:0) -> AMP + Octanoyl-ACP (n-C8:0ACP) + Diphosphate  (cytosol)
   Genes: aas and acpP

56. Fatty-acyl-ACP hydrolase, EC 3.1.2.21
   H2O + Octanoyl-ACP (n-C8:0ACP) -> Acyl carrier protein + H+ + Octanoate (n-C8:0)  (cytosol)
   Genes: acpH

57. Enoyl-[acyl-carrier-protein] reductase (NADPH) (n-C16:1), EC 1.3.1.10
   H+ + NADPH + Trans-3-cis-9-palmitoleoyl-[acyl-carrier protein] -> Cis-hexadec-9-enoyl-[acyl-carrier protein] (n-C16:1) + NADP+  (cytosol)
   Genes: fabI

58. Fatty-acyl-ACP hydrolase, EC 3.1.2.14
   H2O + Cis-tetradec-7-enoyl-[acyl-carrier protein] (n-C14:1) -> Acyl carrier protein + H+ + Tetradecenoate (n-C14:1)  (cytosol)
   Genes: acpH

59. Enoyl-[acyl-carrier-protein] reductase (NADPH) (n-C16:0), EC 1.3.1.10
   H+ + NADPH + Trans-Hexadec-2-enoyl-[acyl-carrier protein] -> NADP+ + Palmitoyl-ACP (n-C16:0ACP)  (cytosol)
   Genes: fabI

60. Enoyl-[acyl-carrier-protein] reductase (NADPH) (n-C14:0), EC 2.3.1.86
   H+ + NADPH + Trans-Tetradec-2-enoyl-[acyl-carrier protein] -> Myristoyl-ACP (n-C14:0ACP) + NADP+  (cytosol)
   Genes: fabI

61. Enoyl-[acyl-carrier-protein] reductase (NADPH) (n-C12:0), EC 2.3.1.86
   H+ + NADPH + Trans-Dodec-2-enoyl-[acyl-carrier protein] -> Dodecanoyl-ACP (n-C12:0ACP) + NADP+  (cytosol)
   Genes: fabI

62. Enoyl-[acyl-carrier-protein] reductase (NADPH) (n-C10:0), EC 2.3.1.86
   H+ + NADPH + Trans-Dec-2-enoyl-[acyl-carrier protein] -> Decanoyl-ACP (n-C10:0ACP) + NADP+  (cytosol)
   Genes: fabI

63. Trans-2-decenoyl-ACP isomerase
   Trans-Dec-2-enoyl-[acyl-carrier protein] <-> Cis-dec-3-enoyl-[acyl-carrier protein] (n-C10:1)  (cytosol)
   Genes: fabA

64. 3-oxoacyl-[acyl-carrier-protein] synthase (n-C12:1), EC 2.3.1.41
   Cis-dec-3-enoyl-[acyl-carrier protein] (n-C10:1) + H+ + Malonyl-[acyl-carrier protein] -> 3-oxo-cis-dodec-5-enoyl-[acyl-carrier protein] + Acyl carrier protein + CO2  (cytosol)
   Genes: fabB

65. 3-oxoacyl-[acyl-carrier-protein] reductase (n-C12:1), EC 1.1.1.100
   3-oxo-cis-dodec-5-enoyl-[acyl-carrier protein] + H+ + NADPH -> (R)-3-hydroxy-cis-dodec-5-enoyl-[acyl-carrier protein] + NADP+  (cytosol)
   Genes: fabG

66. 3-hydroxyacyl-[acyl-carrier-protein] dehydratase (n-C12:1), EC 4.2.1.61
   (R)-3-hydroxy-cis-dodec-5-enoyl-[acyl-carrier protein] -> H2O + Trans-3-cis-5-dodecenoyl-[acyl-carrier protein]  (cytosol)
   Genes: fabZ or fabA

67. Enoyl-[acyl-carrier-protein] reductase (NADH) (n-C12:1), EC 1.3.1.9
   H+ + NADH + Trans-3-cis-5-dodecenoyl-[acyl-carrier protein] -> Cis-dodec-5-enoyl-[acyl-carrier protein] (n-C12:1) + NAD+  (cytosol)
   Genes: fabI

68. 3-oxoacyl-[acyl-carrier-protein] synthase (n-C14:1), EC 2.3.1.41
   Cis-dodec-5-enoyl-[acyl-carrier protein] (n-C12:1) + H+ + Malonyl-[acyl-carrier protein] -> 3-oxo-cis-myristol-7-eoyl-[acyl-carrier protein] + Acyl carrier protein + CO2  (cytosol)
   Genes: fabB

69. 3-oxoacyl-[acyl-carrier-protein] reductase (n-C14:1), EC 1.1.1.100
   3-oxo-cis-myristol-7-eoyl-[acyl-carrier protein] + H+ + NADPH -> (R)-3-hydroxy-cis-myristol-7-eoyl-[acyl-carrier protein] + NADP+  (cytosol)
   Genes: fabG

70. 3-hydroxyacyl-[acyl-carrier-protein] dehydratase (n-C14:1), EC 4.2.1.61
   (R)-3-hydroxy-cis-myristol-7-eoyl-[acyl-carrier protein] -> H2O + Trans-3-cis-7-myristoleoyl-[acyl-carrier protein]  (cytosol)
   Genes: fabA or fabZ

71. Enoyl-[acyl-carrier-protein] reductase (NADH) (n-C14:1), EC 1.3.1.9
   H+ + NADH + Trans-3-cis-7-myristoleoyl-[acyl-carrier protein] -> NAD+ + Cis-tetradec-7-enoyl-[acyl-carrier protein] (n-C14:1)  (cytosol)
   Genes: fabI

72. Enoyl-[acyl-carrier-protein] reductase (NADPH) (n-C14:1), EC 1.3.1.10
   H+ + NADPH + Trans-3-cis-7-myristoleoyl-[acyl-carrier protein] -> NADP+ + Cis-tetradec-7-enoyl-[acyl-carrier protein] (n-C14:1)  (cytosol)
   Genes: fabI

73. Enoyl-[acyl-carrier-protein] reductase (NADPH) (n-C12:1), EC 1.3.1.10
   H+ + NADPH + Trans-3-cis-5-dodecenoyl-[acyl-carrier protein] -> Cis-dodec-5-enoyl-[acyl-carrier protein] (n-C12:1) + NADP+  (cytosol)
   Genes: fabI

74. Enoyl-[acyl-carrier-protein] reductase (NADPH) (n-C8:0), EC 2.3.1.86
   H+ + NADPH + Trans-Oct-2-enoyl-[acyl-carrier protein] -> NADP+ + Octanoyl-ACP (n-C8:0ACP)  (cytosol)
   Genes: fabI

75. Enoyl-[acyl-carrier-protein] reductase (NADPH) (n-C6:0), EC 2.3.1.86
   H+ + NADPH + Trans-Hex-2-enoyl-[acyl-carrier protein] -> Hexanoyl-ACP (n-C6:0ACP) + NADP+  (cytosol)
   Genes: fabI

76. Enoyl-[acyl-carrier-protein] reductase (NADPH) (n-C4:0), EC 2.3.1.86
   But-2-enoyl-[acyl-carrier protein] + H+ + NADPH -> Butyryl-ACP (n-C4:0ACP) + NADP+  (cytosol)
   Genes: fabI

77. D-alanine-D-alanine ligase (reversible), EC 6.3.2.4
   2 D-Alanine + ATP <-> ADP + D-Alanyl-D-alanine + H+ + Phosphate  (cytosol)
   Genes: ddl or ddl

78. UDP-N-acetylmuramoyl-L-alanyl-D-glutamyl-meso-2,6-diaminopimeloyl-D-alanyl-D-alanine synthetase, EC 6.3.2.10
   D-Alanyl-D-alanine + ATP + UDP-N-acetylmuramoyl-L-alanyl-D-gamma-glutamyl-meso-2,6-diaminopimelate -> ADP + H+ + Phosphate + UDP-N-acetylmuramoyl-L-alanyl-D-glutamyl-meso-2,6-diaminopimeloyl-D-alanyl-D-alanine  (cytosol)
   Genes: murF

79. Phospho-N-acetylmuramoyl-pentapeptide-transferase (meso-2,6-diaminopimelate), EC 2.7.8.13
   Undecaprenyl phosphate + UDP-N-acetylmuramoyl-L-alanyl-D-glutamyl-meso-2,6-diaminopimeloyl-D-alanyl-D-alanine -> Undecaprenyl-diphospho-N-acetylmuramoyl-L-alanyl-D-glutamyl-meso-2,6-diaminopimeloyl-D-alanyl-D-alanine + UMP  (cytosol)
   Genes: mraY

80. UDP-N-acetylglucosamine-N-acetylmuramyl-(pentapeptide)pyrophosphoryl-undecaprenol N-acetylglucosamine transferase, EC 2.4.1.227
   UDP-N-acetyl-D-glucosamine + Undecaprenyl-diphospho-N-acetylmuramoyl-L-alanyl-D-glutamyl-meso-2,6-diaminopimeloyl-D-alanyl-D-alanine -> H+ + Undecaprenyl-diphospho-N-acetylmuramoyl-(N-acetylglucosamine)-L-ala-D-glu-meso-2,6-diaminopimeloyl-D-ala-D-ala + UDP  (cytosol)
   Genes: murG

81. Fatty-acid-CoA ligase (decanoate transport via vectoral Co-A coupling)
   ATP [cytosol] + CoA [cytosol] + Decanoate (n-C10:0) [periplasm] + H+ [periplasm] -> AMP [cytosol] + Decanoyl-CoA (n-C10:0CoA) [cytosol] + H+ [cytosol] + Diphosphate [cytosol]
   Genes: fadD or ydiD

82. Fatty-acid-CoA thioesterase (decanoate), EC 3.1.2.2
   Decanoyl-CoA (n-C10:0CoA) + H2O -> CoA + Decanoate (n-C10:0) + H+  (cytosol)
   Genes: tesB

83. Fatty-acid-CoA ligase (dodecanoate transport via vectoral Co-A coupling)
   ATP [cytosol] + CoA [cytosol] + Dodecanoate (n-C12:0) [periplasm] + H+ [periplasm] -> AMP [cytosol] + Dodecanoyl-CoA (n-C12:0CoA) [cytosol] + H+ [cytosol] + Diphosphate [cytosol]
   Genes: ydiD or fadD

84. Fatty-acid-CoA thioesterase (dodecanoate), EC 3.1.2.2
   Dodecanoyl-CoA (n-C12:0CoA) + H2O -> CoA + Dodecanoate (n-C12:0) + H+  (cytosol)
   Genes: tesB

85. Fatty-acid-CoA ligase (tetradecanoate transport via vectoral Co-A coupling)
   ATP [cytosol] + CoA [cytosol] + H+ [periplasm] + Tetradecanoate (n-C14:0) [periplasm] -> AMP [cytosol] + H+ [cytosol] + Diphosphate [cytosol] + Tetradecanoyl-CoA (n-C14:0CoA) [cytosol]
   Genes: ydiD or fadD

86. Fatty-acid-CoA thioesterase (tetradecanoate), EC 3.1.2.2
   H2O + Tetradecanoyl-CoA (n-C14:0CoA) -> CoA + H+ + Tetradecanoate (n-C14:0)  (cytosol)
   Genes: tesB

87. Fatty-acid-CoA ligase (tetradecenoate transport via vectoral Co-A coupling)
   ATP [cytosol] + CoA [cytosol] + H+ [periplasm] + Tetradecenoate (n-C14:1) [periplasm] -> AMP [cytosol] + H+ [cytosol] + Diphosphate [cytosol] + Tetradecenoyl-CoA (n-C14:1CoA) [cytosol]
   Genes: ydiD or fadD

88. Fatty-acid-CoA thioesterase (tetradecenoate)
   H2O + Tetradecenoyl-CoA (n-C14:1CoA) -> CoA + H+ + Tetradecenoate (n-C14:1)  (cytosol)
   Genes: tesB

89. Fatty-acid-CoA ligase (hexadecanoate transport via vectoral Co-A coupling)
   ATP [cytosol] + CoA [cytosol] + H+ [periplasm] + Hexadecanoate (n-C16:0) [periplasm] -> AMP [cytosol] + H+ [cytosol] + Palmitoyl-CoA (n-C16:0CoA) [cytosol] + Diphosphate [cytosol]
   Genes: ydiD or fadD

90. Fatty-acid-CoA thioesterase (hexadecanoate), EC 3.1.2.22, 3.1.2.2
   H2O + Palmitoyl-CoA (n-C16:0CoA) -> CoA + H+ + Hexadecanoate (n-C16:0)  (cytosol)
   Genes: tesB

91. Fatty-acid-CoA ligase (hexadecenoate transport via vectoral Co-A coupling)
   ATP [cytosol] + CoA [cytosol] + H+ [periplasm] + Hexadecenoate (n-C16:1) [periplasm] -> AMP [cytosol] + H+ [cytosol] + Hexadecenoyl-CoA (n-C16:1CoA) [cytosol] + Diphosphate [cytosol]
   Genes: fadD or ydiD

92. Fatty-acid-CoA thioesterase (hexadecenoate)
   H2O + Hexadecenoyl-CoA (n-C16:1CoA) -> CoA + H+ + Hexadecenoate (n-C16:1)  (cytosol)
   Genes: tesB

93. Fatty-acid-CoA ligase (octadecanoate transport via vectoral Co-A coupling)
   ATP [cytosol] + CoA [cytosol] + H+ [periplasm] + Octadecanoate (n-C18:0) [periplasm] -> AMP [cytosol] + H+ [cytosol] + Diphosphate [cytosol] + Stearoyl-CoA (n-C18:0CoA) [cytosol]
   Genes: ydiD or fadD

94. Fatty-acid-CoA thioesterase (octadecanoate), EC 3.1.2.2
   H2O + Stearoyl-CoA (n-C18:0CoA) -> CoA + H+ + Octadecanoate (n-C18:0)  (cytosol)
   Genes: tesB

95. Fatty-acid-CoA ligase (octadecenoate transport via vectoral Co-A coupling)
   ATP [cytosol] + CoA [cytosol] + H+ [periplasm] + Octadecenoate (n-C18:1) [periplasm] -> AMP [cytosol] + H+ [cytosol] + Octadecenoyl-CoA (n-C18:1CoA) [cytosol] + Diphosphate [cytosol]
   Genes: fadD or ydiD

96. Fatty-acid-CoA thioesterase (octadecenoate)
   H2O + Octadecenoyl-CoA (n-C18:1CoA) -> CoA + H+ + Octadecenoate (n-C18:1)  (cytosol)
   Genes: tesB

97. Fatty-acid-CoA ligase (hexanoate transport via vectoral Co-A coupling)
   ATP [cytosol] + CoA [cytosol] + H+ [periplasm] + Hexanoate (n-C6:0) [periplasm] -> AMP [cytosol] + H+ [cytosol] + Hexanoyl-CoA (n-C6:0CoA) [cytosol] + Diphosphate [cytosol]
   Genes: fadD or ydiD

98. Fatty-acid-CoA thioesterase (hexanoate)
   H2O + Hexanoyl-CoA (n-C6:0CoA) -> CoA + H+ + Hexanoate (n-C6:0)  (cytosol)
   Genes: tesB

99. Fatty-acid-CoA ligase (octanoate transport via vectoral Co-A coupling)
   ATP [cytosol] + CoA [cytosol] + H+ [periplasm] + Octanoate (n-C8:0) [periplasm] -> AMP [cytosol] + H+ [cytosol] + Octanoyl-CoA (n-C8:0CoA) [cytosol] + Diphosphate [cytosol]
   Genes: fadD or ydiD

100. Fatty-acid-CoA thioesterase (octanoate)
   H2O + Octanoyl-CoA (n-C8:0CoA) -> CoA + H+ + Octanoate (n-C8:0)  (cytosol)
   Genes: tesB

101. Glucosamine-1-phosphate N-acetyltransferase, EC 2.3.1.4, 2.3.1.157
   Acetyl-CoA + D-Glucosamine 1-phosphate -> N-Acetyl-D-glucosamine 1-phosphate + CoA + H+  (cytosol)
   Genes: glmU

102. UDP-N-acetylglucosamine diphosphorylase, EC 2.7.7.23
   N-Acetyl-D-glucosamine 1-phosphate + H+ + UTP -> Diphosphate + UDP-N-acetyl-D-glucosamine  (cytosol)
   Genes: glmU

103. UDP-N-acetylglucosamine:undecaprenylphosphate N-acetylglucosamine -1-phosphate transferase
   UDP-N-acetyl-D-glucosamine + Undecaprenyl phosphate -> UMP + Undecaprenyl diphospho N-acetyl-glucosamine  (cytosol)
   Genes: rfe

104. UDP-N-acetyl-D-mannosaminuronic acid transferase, EC 2.4.1.180
   UDP-N-acetyl-D-mannosaminouronate + Undecaprenyl diphospho N-acetyl-glucosamine -> H+ + UDP + Undecaprenyl-diphospho-N-acetylglucosamine-N-acetylmannosaminuronate  (cytosol)
   Genes: wecG

105. DTDP-N-4-acetamido-4,6-dideoxy-D-galactose transferase, EC 2.4.1.325
   DTDP-4-acetamido-4,6-dideoxy-D-galactose + Undecaprenyl-diphospho-N-acetylglucosamine-N-acetylmannosaminuronate -> DTDP + H+ + Undecaprenyl-diphospho N-acetylglucosamine-N-acetylmannosaminuronate-N-acetamido-4,6-dideoxy-D-galactose  (cytosol)
   Genes: yifM

106. UDP-N-acetylglucosamine 2-epimerase, EC 5.1.3.14
   UDP-N-acetyl-D-glucosamine <-> UDP-N-acetyl-D-mannosamine  (cytosol)
   Genes: wecB

107. UDP-N-acetyl-D-mannosamine oxidoreductase, EC 1.1.1.336
   H2O + 2 NAD+ + UDP-N-acetyl-D-mannosamine -> 3 H+ + 2 NADH + UDP-N-acetyl-D-mannosaminouronate  (cytosol)
   Genes: wecC

108. UDP-N-acetylglucosamine 1-carboxyvinyltransferase, EC 2.5.1.7
   Phosphoenolpyruvate + UDP-N-acetyl-D-glucosamine -> Phosphate + UDP-N-acetyl-3-O-(1-carboxyvinyl)-D-glucosamine  (cytosol)
   Genes: murA

109. UDP-N-acetylenolpyruvoylglucosamine reductase, EC 1.3.1.98
   H+ + NADPH + UDP-N-acetyl-3-O-(1-carboxyvinyl)-D-glucosamine -> NADP+ + UDP-N-acetylmuramate  (cytosol)
   Genes: murB

110. UDP-N-acetylmuramoyl-L-alanine synthetase, EC 6.3.2.8
   L-Alanine + ATP + UDP-N-acetylmuramate -> ADP + H+ + Phosphate + UDP-N-acetylmuramoyl-L-alanine  (cytosol)
   Genes: murC

111. UDP-N-acetylmuramoyl-L-alanyl-D-glutamate synthetase, EC 6.3.2.9
   ATP + D-Glutamate + UDP-N-acetylmuramoyl-L-alanine -> ADP + H+ + Phosphate + UDP-N-acetylmuramoyl-L-alanyl-D-glutamate  (cytosol)
   Genes: murD

112. UDP-N-acetylmuramoyl-L-alanyl-D-glutamyl-meso-2,6-diaminopimelate synthetase, EC 6.3.2.13
   Meso-2,6-Diaminoheptanedioate + ATP + UDP-N-acetylmuramoyl-L-alanyl-D-glutamate -> ADP + H+ + Phosphate + UDP-N-acetylmuramoyl-L-alanyl-D-gamma-glutamyl-meso-2,6-diaminopimelate  (cytosol)
   Genes: murE

113. Glucose-1-phosphate thymidylyltransferase, EC 2.7.7.24
   DTTP + D-Glucose 1-phosphate + H+ -> DTDPglucose + Diphosphate  (cytosol)
   Genes: rfbA or rffH

114. DTDPglucose 4,6-dehydratase, EC 4.2.1.46
   DTDPglucose -> DTDP-4-dehydro-6-deoxy-D-glucose + H2O  (cytosol)
   Genes: rffG or rfbB

115. DTDP-4-amino-4,6-dideoxy-D-glucose transaminase, EC 2.6.1.59
   DTDP-4-dehydro-6-deoxy-D-glucose + L-Glutamate -> 2-Oxoglutarate + DTDP-4-amino-4,6-dideoxy-D-galactose  (cytosol)
   Genes: wecE

116. DTDP-4-amino-4,6-dideoxy-D-glucose acetyltransferase, EC 2.3.1.210
   Acetyl-CoA + DTDP-4-amino-4,6-dideoxy-D-galactose -> CoA + DTDP-4-acetamido-4,6-dideoxy-D-galactose + H+  (cytosol)
   Genes: wecD

117. DTDP-4-dehydrorhamnose 3,5-epimerase, EC 5.1.3.13
   DTDP-4-dehydro-6-deoxy-D-glucose -> DTDP-4-dehydro-6-deoxy-L-mannose  (cytosol)
   Genes: rfbC

118. DTDP-4-dehydrorhamnose reductase, EC 1.1.1.133
   DTDP-4-dehydro-6-deoxy-L-mannose + H+ + NADPH -> DTDP-L-rhamnose + NADP+  (cytosol)
   Genes: rfbD

119. UTP-glucose-1-phosphate uridylyltransferase (irreversible), EC 2.7.7.9, 2.7.7.64
   D-Glucose 1-phosphate + H+ + UTP -> Diphosphate + UDPglucose  (cytosol)
   Genes: galU

120. Glutamine-fructose-6-phosphate transaminase, EC 2.6.1.16
   D-Fructose 6-phosphate + L-Glutamine -> D-Glucosamine 6-phosphate + L-Glutamate  (cytosol)
   Genes: glmS

121. Phosphoglucosamine mutase, EC 5.4.2.10
   D-Glucosamine 1-phosphate <-> D-Glucosamine 6-phosphate  (cytosol)
   Genes: glmM

122. Glutamate racemase, EC 5.1.1.3
   D-Glutamate <-> L-Glutamate  (cytosol)
   Genes: murI

123. Myo-inositol 1-phosphatase, EC 3.1.3.25
   H2O + 1D-myo-Inositol 1-phosphate -> Myo-Inositol + Phosphate  (cytosol)
   Genes: suhB

124. Undecaprenyl-diphosphatase
   H2O + Undecaprenyl diphosphate -> H+ + Phosphate + Undecaprenyl phosphate  (cytosol)
   Genes: ybjG or pgpB or uppP

125. Undecaprenyl phosphate 4-amino-4-deoxy L-arabinose synthase
   Undecaprenyl phosphate + Uridine 5''-diphospho-{beta}-4-deoxy-4-amino-L-arabinose -> Undecaprenyl phosphate-4-amino-4-deoxy-L-arabinose + UDP  (cytosol)
   Genes: SF2333

126. Undecaprenyl-diphosphatase (periplasm)
   H2O + Undecaprenyl diphosphate -> H+ + Phosphate + Undecaprenyl phosphate  (periplasm)
   Genes: pgpB or uppP or ybjG

127. GDP-4-dehydro-6-deoxy-D-mannose epimerase, EC 5
   GDP-4-dehydro-6-deoxy-D-mannose -> GDP-4-oxo-L-fucose  (cytosol)
   Genes: wcaG

128. GDP-4-oxo-L-fucose reductase, EC 1.1.1.271
   GDP-4-oxo-L-fucose + H+ + NADPH -> GDP-L-fucose + NADP+  (cytosol)
   Genes: wcaG

129. GDP-mannose mannosyl hydrolase
   GDP-D-mannose + H2O -> GDP + H+ + D-Mannose  (cytosol)
   Genes: wcaH

130. GDP-mannose phyrophosphatase, EC 3.6.1.-, 3.6.1.21
   GDP-D-mannose + H2O -> GMP + 2 H+ + D-Mannose 1-phosphate  (cytosol)
   Genes: yffH

131. Mannose-1-phosphate guanylyltransferase (GDP), EC 2.7.7.22
   GDP + H+ + D-Mannose 1-phosphate -> GDP-D-mannose + Phosphate  (cytosol)
   Genes: cpsB

132. GDP-D-mannose dehydratase, EC 4.2.1.47
   GDP-D-mannose -> GDP-4-dehydro-6-deoxy-D-mannose + H2O  (cytosol)
   Genes: gmd

Genes: fabG, fabB, fabF, fabA, fabZ, aas, acpP, yifM, rfe, wecG, ddl, fabI, acpH, tesB, fadD, ydiD, glmU, rfbA, rffH, galU, wcaG, wcaH, yffH, glmS, murI, gmd, cpsB, glmM, mraY, suhB, wecD, wecE, rfbD, rffG, rfbB, murG, murD, murC, murB, ybjG, pgpB, uppP, murE, murF, wecC, wecB, murA, SF2333, rfbC

Subsystem: Cell Envelope Biosynthesis